Data on one enzyme class from the literature (BRENDA) (part 5 of 8)
Reaction: protoheme + 2 H+ = protoporphyrin + Fe2+

Function (continued):
- physiological function (HEM15 encodes a ferrochelatase that catalyses the final step in heme biosynthesis from highly photoreactive porphyrins. The enzyme is essential for viability); Neurospora crassa, Phycomyces blakesleeanus, Rhizopus arrhizus, Candida albicans, Cryptococcus neoformans [Idnurm 2010]
- physiological function (a functional complex formed of ATP-binding cassette B7, the enzyme and ATP-binding cassette B10 is required for cellular iron homeostasis, mitochondrial function and heme biosynthesis); Homo sapiens [Maio 2019]
- physiological function (a transposon mutant in the hemH gene that encodes the enzyme ferrochelatase shows a characteristic red fluorescence upon UV exposure as a result of porphyrins accumulation. The HemH mutant fails to produce pyoverdine, but the production of the siderophore is restored by introduction of the Pseudomonas aeruginosa hemH gene in trans); Pseudomonas fluorescens [Baysse 2001]
- physiological function (aminolevulinic acid (ALA) is an amino acid and has no fluorescence on its own. Once inside cells, it is metabolized in the heme biosynthesis pathway to produce protoporphyrin IX (PpIX), a porphyrin metabolite with fluorescence and photosensitizing property. Intracellular protoporphyrin IX (PpIX) in tumor cells is reduced by two major mechanisms, efflux by ATP-binding cassette (ABC) transporters such as ABCG2 and bioconversion to form heme by ferrochelatase (FECH) in the heme biosynthesis pathway); Homo sapiens [Mansi 2022]
- physiological function (ferrochelatase forms an oligomeric complex with mitoferrin-1 and Abcb10 to facilitate mitochondrial ferrous iron transfer for erythroid heme biosynthesis); Homo sapiens [Chen 2010]
- physiological function (frataxin catalyzes the formation of heme in vitro when it is incubated with iron and protoporphyrin IX. In combination with cysteine desulfurase NFS1 and small mitochondrial protein ISD11 the ferrochelatase activity is increased); Arabidopsis thaliana [Armas 2019]
- physiological function (heme, specifically produced by ferrochelatase 1, may be used as a retrograde signal to coordinate photosynthesis-associated nuclear genes expression with chloroplast development); Arabidopsis thaliana [Woodson 2011]
- physiological function (isoform FC1 downregulation and overproduction causes reduced and elevated ferrochelatase activity in root tissue, respectively, but are not associated with changes in macroscopic phenotype, plant development or leaf pigmentation. A reduction of FC1 in roots and leaves does not significantly disturb heme accumulation. The mitochondrial ferrochelatase activity in a FC1 overexpressor line increases 5fold in comparison with wild-type mitochondria); Nicotiana tabacum [Hey 2016]
- physiological function (isoform FC2 is involved in stress responses. Additionally, fc2 plants accumulate protochlorophyllide and display a fluorescent phenotype in the dark); Arabidopsis thaliana [Scharfenberg 2015]
- physiological function (isozyme FC1-produced heme is essential for embryogenesis and salt stress response. Higher FC1 transcript content contributes essentially to stress tolerance); Arabidopsis thaliana [Fan 2019]
- physiological function (pork liver contains an endogenous enzyme, ferrochelatase (FeCH), which catalyses the formation of zinc protoporphyrin (ZnPP), a natural pigment of great interest for the meat industry); Sus scrofa [Abril 2022]
- physiological function (the apparent surplus of ferrochelatase activity in the wild type is critical for cell viability under high light due to a regulatory role of ferrochelatase in the distribution of chlorophyll into apoproteins); Synechocystis sp. [Sobotka 2011]
- physiological function (the disruption of the gene encoding isoform HemH1 results in a significant accumulation of extracellular protoporphyrin IX and decreases intracellular heme levels. Under oxidative stress or exposure of the culture to light, protoporphyrin IX accumulation is suppressed in the HemH1 mutant); Shewanella loihica [Qiu 2016]
- physiological function (the enzyme ferrochelatase (FeCH), which is naturally present in pork liver, catalyses the formation of Zinc-protoporphyrin (ZnPP), a natural pigment responsible for the typical color of dry-cured Italian Parma ham); Sus scrofa [Abril 2021]
- physiological function (the expression of isoform HemH2 increases when isoform HemH1 is disrupted. The transcription of HemH2 is regulated by the oxidative stress-associated sigma factor RpoE2); Shewanella loihica [Qiu 2016]
- physiological function (the transgenic plants expressing rice ferrochelatase II without its plastid targeting sequence show higher transgene expression and oxyfluorfen susceptibility than lines expressing the intact ferrochelatase II); Oryza sativa Japonica Group [Kang 2010]

Expression:
- isoform HemH1 is constitutively expressed. The transcription of HemH1 is regulated by the housekeeping sigma factor RpoD and potentially regulated by OxyR; Shewanella loihica [Qiu 2016]
- the transcription of HemH2 is regulated by the oxidative stress-associated sigma factor RpoE2; Shewanella loihica [Qiu 2016]
- transcription of the HemH gene is mildly regulated by heme limitation. The presence of nitrate in the medium does not affect HemH expression. Compared to rich medium, minimal salt medium containing acetate, glycerol or succinate as sole sources of carbon and energy induces 1.8-3.2fold increases in HemH expression; Escherichia coli [McNicholas 1997]
- up-regulated (ferrochelatase is light-regulated in a white collar-dependent fashion, ferrochelatase transcript levels are higher after 1 h light exposure when compared with those of the strains grown in the dark); Neurospora crassa, Phycomyces blakesleeanus, Rhizopus arrhizus, Candida albicans, Cryptococcus neoformans [Idnurm 2010]
- up-regulated (isoform FC2 expression is most effectively stimulated by light (more than 5fold). Isoform FC1 expression is most strongly induced by cycloheximide (more than 8fold) and flagellin (5fold) treatment); Arabidopsis thaliana [Scharfenberg 2015]

Localisation:
- N-terminal transit peptide targets both CsFeC1 and CsFeC2 solely into plastids, but not into mitochondria; Cucumis sativus [Masuda 2003]
- distribution in guinea pig liver cells: 25% in mitochondria, 35% in peroxisomes and 35% in microsomes, in rat predominantly in microsomes and peroxisomes; Cereibacter sphaeroides [Jones 1970b]
- not: thylakoid membrane of chloroplast; Cucumis sativus [Suzuki 2000]
- apicoplast; Plasmodium falciparum [Varadharajan 2004]
- chloroplast; Spinacia oleracea, Lactuca sativa, Synechocystis sp., Arabidopsis thaliana, Oryza sativa Japonica Group [Jones 1968, King 1968, Sobotka 2005, Woodson 2011, Kang 2010, Fan 2019, Fisher 2021]
- chloroplast (membrane associated); Chlamydomonas reinhardtii [van Lis 2005]
- cytoplasm (parasite); Plasmodium falciparum [Varadharajan 2004]
- etioplast; Hordeum vulgare [Little 1976]
- inclusion body (the recombinant protein expressed in Escherichia coli); Bacillus subtilis [Hansson 2006]
- membrane; Synechocystis sp. PCC 6803, Pseudomonas fluorescens [Sobotka 2008, Baysse 2001]
- membrane (associated via a 12-residue hydrophobic lip); Homo sapiens [Wu 2001]
- membrane (attached to); Homo sapiens [Dailey 2000]
- membrane (of thylakoid); Cucumis sativus [Masuda 2003]
- mitochondrial inner membrane; Homo sapiens, Sus scrofa [Asuru 2012, Chau 2011]
- mitochondrion; Neurospora crassa, Rattus norvegicus, Bos taurus, Cereibacter sphaeroides, Hordeum vulgare, Gallus gallus, Mus musculus, Homo sapiens, Drosophila melanogaster, Bradyrhizobium japonicum, Saccharomyces cerevisiae, Phycomyces blakesleeanus, Rhizopus arrhizus, Candida albicans, Cryptococcus neoformans, Cyanidioschyzon merolae, Arabidopsis thaliana [Birkmayer 1969, Koller 1976, Taketani 1986, Little 1976, Tanaka 1976, Simpson 1977, Dailey 1982, Taketani 1982, Dailey 1983, Hanson 1984, Dailey 1986b, Ferreira 1987, Day 1998, Dailey 1994, Straka 1991, Sellers 1998, Nakahashi 1990, Frustaci 1992, Lange 2004, Taketani 2007, Chen 2010, Medlock 2009, Miyake 2009, Idnurm 2010, Watanabe 2013]
- mitochondrion; further papers [Armas 2019, Maio 2019]
- mitochondrion (active mature protein, 62 amino acid leader sequence is sufficient for targeting of a leader sequence-YFP fusion protein to mitochondria, but does not allow cleavage from YFP); Homo sapiens [Cobbold 2006]
- mitochondrion (inner membrane); Rattus norvegicus, Saccharomyces cerevisiae, Cereibacter sphaeroides, Drosophila melanogaster [Jones 1970a, Taketani 1981, Wang 1999, Gora 1996]
- mitochondrion (inner mitochondrial membrane); Sus scrofa, Homo sapiens [Chau 2010, Asuru 2011]
- mitochondrion (little activity, latent enzyme); Pisum sativum [Cornah 2002]
- mitochondrion (membrane); Saccharomyces cerevisiae, Homo sapiens [Camadro 1982, Camadro 1984]
- mitochondrion (the mitochondrial ferrochelatase activity in a FC1 overexpressor line increases 5fold in comparison with wild-type mitochondria); Nicotiana tabacum [Hey 2016]
- plastid; Cucumis sativus, Arabidopsis thaliana [Masuda 2003, Woodson 2011, Lemke 2021]
- plastid (more than 90% of total activity); Pisum sativum [Cornah 2002]
- ribosome (preprotein with a cleavable presequence at its amino-terminus); Homo sapiens [Cobbold 2006]
- soluble; Cereibacter sphaeroides, Bacillus subtilis, Homo sapiens, Pseudomonas fluorescens [Jones 1970b, Hansson 1994, Okuda 1994, Baysse 2001]
- soluble (in Bacillus subtilis); Bacillus subtilis [Hansson 2006]
- thylakoid; Synechocystis sp. [Sobotka 2005]

Source tissue:
- M-TAT cell, when induced to undergo erythroid differentiation M-TAT cells convert more zinc mesoporphyrin than control cells, accompanied by an increase in hemoglobin-synthesizing cells; Homo sapiens [Taketani 2007]
- MEL cell, clear conversion of zinc mesoporphyrin, marked increase in the conversion in erythroid differentiation-induced MEL cells, in which ferrochelatase is induced; Mus musculus [Taketani 2007]
- not: cotyledon; Cucumis sativus [Suzuki 2000]
- BALB/3T3 cell (conversion of mesoporphyrin is dependent on the expression of ferrochelatase, since control Balb/3T3 cells have much lower expression of ferrochelatase than the ferrochelatase transfectants); Mus musculus [Taketani 2007]
- bladder; Homo sapiens [Nakai 2016]
- carcinoma cell; Homo sapiens [Mansi 2022]
- cotyledon; Cucumis sativus [Masuda 2003]
- cotyledon (isoform FC1 shows high expression cotyledons); Arabidopsis thaliana [Scharfenberg 2015]
- erythroblast (splenic erythroblast); Mus musculus [Crooks 2010]
- erythrocyte; Gallus gallus, Plasmodium falciparum [Tanaka 1976, Hanson 1984, Varadharajan 2004]
- erythroleukemia cell; Mus musculus [Crooks 2010]
- fibroblast (cultured); Homo sapiens [Blom 1990]
- flower; Arabidopsis thaliana [Scharfenberg 2015]
- G1E-ER4 cell; Homo sapiens [Maio 2019]
- heart; Bos taurus [Taketani 1986]
- HEK-293T cell; Homo sapiens [Maio 2019]
- HeLa cell; Homo sapiens [Maio 2019]
- hepatocyte (embryonal, cultured); Gallus gallus, Rattus norvegicus [Jacobs 1998]
- hypocotyl; Cucumis sativus [Suzuki 2000]
- hypocotyl (isoform FC1 shows high expression hypocotyls); Arabidopsis thaliana [Scharfenberg 2015]
- J-82 cell; Homo sapiens [Nakai 2016]
- kidney; Bos taurus [Nakahashi 1990]
- KU-7 cell; Homo sapiens [Nakai 2016]
- larva; Chironomidae [Leung 2001]
- leaf; Spinacia oleracea, Lactuca sativa, Hordeum vulgare, Arabidopsis thaliana [Jones 1968, King 1968, Little 1976, Fan 2019]
- leaf (green leaf and etiolated leaf); Pisum sativum [Cornah 2002]
- leaf (isoform FC1 shows highest expression in adult leaves, while isoform FC2 exhibits highest expression in juvenile leaves); Arabidopsis thaliana [Scharfenberg 2015]
- liver; Rattus norvegicus, Cereibacter sphaeroides, Ovis aries, Bos taurus, Homo sapiens, Mus musculus, Bradyrhizobium japonicum, Sus scrofa [Jones 1970a, Koller 1976, Simpson 1977, Honeybourne 1979, Mailer 1980, Taketani 1981, Porra 1967, Taketani 1982, Dailey 1983, Camadro 1984, Lloyd 1996, Straka 1991, Frustaci 1992, Taketani 2007, Abril 2021]
- liver (highest activity); Sus scrofa [Chau 2010]
- LLC-PK1 cell; Sus scrofa [Chau 2010]
- MGH-U3 cell; Homo sapiens [Nakai 2016]
- muscle; Sus scrofa, Homo sapiens [Chau 2010, Crooks 2010, Chau 2011]
- myoblast; Homo sapiens [Crooks 2010]
- root; Pisum sativum, Cucumis sativus, Arabidopsis thaliana, Nicotiana tabacum [Cornah 2002, Suzuki 2000, Woodson 2011, Scharfenberg 2015, Hey 2016]
- seed; Arabidopsis thaliana [Scharfenberg 2015]
- seedling; Arabidopsis thaliana [Scharfenberg 2015, Lemke 2021, Fisher 2021]
- shoot; Arabidopsis thaliana [Woodson 2011, Scharfenberg 2015]
- silique; Arabidopsis thaliana [Scharfenberg 2015]
- spleen; Mus musculus [Crooks 2010]
- T-24 cell; Homo sapiens [Nakai 2016]
- UM-UC-2 cell; Homo sapiens [Nakai 2016]
- UROtsa cell; Homo sapiens [Nakai 2016]

Post-translational modification:
- side-chain modification (lipoprotein, purified enzyme contains 0.5-1.9 mg fatty acids per mg protein); Rattus norvegicus [Taketani 1981]

Variants:
- deletion of the CAB domain prevents the DELTAH347 ferrochelatase mutant strain from growing at higher light intensities and affects the cellular accumulation of tetrapyrroles. The mutant is active as a monomer; Synechocystis sp. [Sobotka 2011]
- deltaH324 mutant, mutated hemH gene, contains a truncated FeCH enzyme lacking the C-terminal domain, is localized to the membrane fraction, C-terminal domain is not necessary for membrane association of the enzyme, mutant grows poorly, has dramatically FeCH reduced activity, resulting in highly upregulated 5-aminolevulinic acid synthesis, suffers strongly from photooxidative stress as a consequence of disturbed tetrapyrrole biosynthesis and accumulation of phototoxic intermediates of this pathway. C1.8 mutant strain, carries a short deletion in Chl-binding CP47 protein, grows very slowly, complementation with the mutated hemH gene from mutant deltaH324; Synechocystis sp. PCC 6803 [Sobotka 2008]
- exchange of about 40 amino acid C-terminus with Mus musculus enzyme leads to total loss of activity and unstable chimeric proteins, fusion protein of Saccharomyces cerevisiae N-terminal leader sequence with Bacillus subtilis enzyme targets fusion product to mitochondria but it remains inactive, identification of a N-terminal segment responsible for association of enzyme with the membrane; Saccharomyces cerevisiae [Gora 1999]
- exchange of about 40 amino acid C-terminus with Sacharomyces cerevisiae enzyme leads to total loss of activity and unstable chimeric proteins; Mus musculus [Gora 1999]
- fusion protein of Saccharomyces cerevisiae N-terminal leader sequence with Bacillus subtilis enzyme targets fusion product to mitochondria but it remains inactive, identification of a N-terminal segment responsible for association of enzyme with the membrane; Bacillus subtilis [Gora 1999]
- gene deletion mutant, still has similar virulence as wild type; Haemophilus influenzae [Schlor 2000]
- gene deletion/disruption mutant, no enzymic activity, failure of cells to survive inside macrophages and HeLa cells, avirulence for BALB/c mice; Brucella abortus [Almiron 2001]
- in gun6-1D, a T-DNA insertion is found 8 kb from plastid ferrochelatase 1 causing an about 3fold increase in both ferrochelatase 1 expression and total plastid ferrochelatase activity; Arabidopsis thaliana [Woodson 2011]
- siRNA transfection downregulates the endogenous gene expression of ferrochelatase in urothelial cancer cell lines; Homo sapiens [Miyake 2009]
- ultrasound intensification of ferrochelatase extraction from pork liver as a strategy to improve Zn-protoporphyrin formation. Ultrasound application during FeCH extraction leads to an improved enzymatic activity and further increase in the formation of ZnPP, method optimization, overview; Sus scrofa [Abril 2021]
- C213S (loss of the [2Fe-2S] cluster, able to support the growth of the Escherichia coli deltahemH strain); Myxococcus xanthus [Shepherd 2006]
- C219S (loss of the [2Fe-2S] cluster, able to support the growth of the Escherichia coli deltahemH strain); Myxococcus xanthus [Shepherd 2006]
- C220S (loss of the [2Fe-2S] cluster, able to support the growth of the Escherichia coli deltahemH strain); Myxococcus xanthus [Shepherd 2006]
- C230S (loss of the [2Fe-2S] cluster, able to support the growth of the Escherichia coli deltahemH strain); Myxococcus xanthus [Shepherd 2006]
- C341S (loss of the [2Fe-2S] cluster); Caulobacter vibrioides [Shepherd 2006]
- C395delta (co-expressed with wild-type, 60% of wild-type activity (homogenate), 37.5-43% of wild-type activity (purified enzyme), exhibits a heterodimeric form when purified); Homo sapiens [Ohgari 2005]
- C395delta (deletion of the C-terminus of the enzyme, where the iron-sulfur is located, results in the loss of both ferrochelatase activity and iron-removal activity); Homo sapiens [Taketani 2007]
- C406S (complements the ferrochelatase-deficient delta-hemH Escherichia coli, no activity); Homo sapiens [Najahi-Missaoui 2005]
- D207C (does not form a [2Fe-2S] cluster); Pseudomonas putida [Shepherd 2006]
- D246V/Y248F (dimerization-defective, partially blocked in activity); Saccharomyces cerevisiae [Grzybowska 2002]
- D76G/K102T (lower KM-value than the wild-type with protoporphyrin IX as substrate, higher KM-value than the wild-type with Fe2+ as substrate); Bacillus subtilis [Kwon 2004]
- delta209230 (retains enough activity to complement Escherichia coli deltahemH, but is unstable after purification); Myxococcus xanthus [Shepherd 2006]
- E264Q (21% of wild-type activity); Bacillus subtilis [Hansson 2007]
- E264Q (activity 21% of wild-type, Kd for Zn(II) is 0.0037 mM); Bacillus subtilis [Hansson 2007]
- E264V (activity less than 1% of wild-type); Bacillus subtilis [Hansson 2007]
- E264V (less than 1% of wild-type activity); Bacillus subtilis [Hansson 2007]
- E272S (more unstable than the wild-type, eliminates the stimulating effect of Mg2+); Bacillus subtilis [Hansson 2006]
- E287A (low enzymic activity, protein contains protoporphyrin IX, E287 critical for control of release of product); Mus musculus [Franco 2001]
- E287Q (addition of metalated porphyrins is substoichiometric); Mus musculus [Franco 2000]
- E287Q (low enzymic activity, protein contains protoporphyrin IX, E287 critical for control of release of product); Mus musculus [Franco 2001]
- E289A (enhanced protein stability); Mus musculus [Franco 2005]
- E289Q (enhanced protein stability); Mus musculus [Franco 2005]
- E314A (no enzymic activity); Saccharomyces cerevisiae [Grzybowska 2002]

Enzyme: EC 4.98.1.1: protoporphyrin ferrochelatase.

References:
[Jones 1968] Jones, O.T.G. Ferrochelatase of spinach chloroplasts (1968), Biochem. J., 107, 113-119.
[King 1968] King, R.F.G.J.; Page, E.R. Ferrochelatase of lettuce chloroplasts (1968), Biochem. J., 110, 45.
[Birkmayer 1969] Birkmayer, G.D.; Buecher, T. Ferrochelatase in wild-type and in cytoplasmatic mutants of Neurospora crassa (1969), FEBS Lett., 5, 28-30.
[Jones 1970a] Jones, M.S.; Jones, O.T.G. Properties of ferrochelatase in micro-organisms adapting to changes in growth conditions (1970), Biochem. J., 116(4), 19P.
[Jones 1970b] Jones, M.S.; Jones, O.T.G. Ferrochelatase of Rhodopseudomonas spheroides (1970), Biochem. J., 119, 453-462.
[Koller 1976] Koller, M.E.; Romslo, I.; Flatmark, T. Studies on the ferrochelatase activity of isolated rat liver mitochondria with special reference to the effect of oxidizable substrates and oxygen concentration (1976), Biochim. Biophys. Acta, 449, 480-490.
[Taketani 1986] Taketani, Sh.; Tanaka-Yoshioka, A.; Masaki, R.; Tashiro, Y.; Tokunaga, R. Association of ferrochelatase with Complex I in bovine heart mitochondria (1986), Biochim. Biophys. Acta, 883, 277-283.
[Little 1976] Little, H.N.; Jones, O.T.G. The subcellular localization and properties of the ferrochelatase of etiolated barley (1976), Biochem. J., 156, 309-314.
[Tanaka 1976] Tanaka, S.; Nagahama, S.; Takeshita, M.; Yoneyama, Y. Molecular weight estimation of protoheme ferro-lyase by radiation inactivation (1976), J. Biochem., 80, 1067-1071.
[Simpson 1977] Simpson, D.M.; Poulson, R. Effects of lipids on the activity of ferrochelatase (1977), Biochim. Biophys. Acta, 482, 461-469.
[Honeybourne 1979] Honeybourne, C.L.; Jackson, J.T.; Jones, O.T.G. The interaction of mitochondrial ferrochelatase with a range of porphyrin substrates (1979), FEBS Lett., 98, 207-210.
[Mailer 1980] Mailer, K.; Poulson, R. Ferrochelatase: isolation and purification via affinity chromatography (1980), Biochem. Biophys. Res. Commun., 96, 777-784.
[Taketani 1981] Taketani, Sh.; Tokunaga, R. Rat liver ferrochelatase. Purification, properties, and stimulation by fatty acids (1981), J. Biol. Chem., 256, 12748-12753.
[Dailey 1982] Dailey, H.A. Purification and characterization of membrane-bound ferrochelatase from Rhodopseudomonas sphaeroides (1982), J. Biol. Chem., 257, 14714-14718.
[Porra 1967] Porra, R.J.; Vitols, K.S.; Labbe, R.F.; Newton, N.A. Studies on ferrochelatase. The effects of thiols and other factors on the determination of activity (1967), Biochem. J., 104, 321-327.
[Camadro 1982] Camadro, J.M.; Labbe, P. Kinetic studies of ferrochelatase in yeast. Zinc or iron as competing substrates (1982), Biochim. Biophys. Acta, 707, 280-288.
[Taketani 1982] Taketani, S.; Tokunaga, R. Purification and substrate specificity of bovine liver-ferrochelatase (1982), Eur. J. Biochem., 127, 443-447.
[Dailey 1983] Dailey, H.A.; Fleming, J.E. Bovine ferrochelatase. Kinetic analysis of inhibition by N-methylprotoporphyrin, manganese, and heme (1983), J. Biol. Chem., 258, 11453-11459.
[Camadro 1984] Camadro, J.M.; Ibraham, N.G.; Levere, R.D. Kinetic studies of human liver ferrochelatase. Role of endogenous metals (1984), J. Biol. Chem., 259, 5678-5682.
[Hanson 1984] Hanson, J.W.; Dailey, H.A. Purification and characterization of chicken erythrocyte ferrochelatase (1984), Biochem. J., 222, 695-700.
[Dailey 1986b] Dailey, H.A. Purification and characterization of bacterial ferrochelatase (1986), Methods Enzymol., 123, 408-415.
[Ferreira 1987] Ferreira, G.C.; Dailey, H.A. Reconstitution of the two terminal enzymes of the heme biosynthetic pathway into phospholipid vesicles (1987), J. Biol. Chem., 262, 4407-4412.
[Day 1998] Day, A.L.; Parsons, B.M.; Dailey, H.A. Cloning and characterization of Gallus and Xenopus ferrochelatases: presence of the [2Fe-2S] cluster in nonmammalian ferrochelatase (1998), Arch. Biochem. Biophys., 359, 160-169.
[Lloyd 1996] Lloyd, S.G.; Franco, R.; Moura, J.J.G.; Moura, I.; Ferreira, G.C.; Huynh, B.H. Functional necessity and physiochemical characteristics of the [2FE-2S] cluster in mammalian ferrochelatase (1996), J. Am. Chem. Soc., 118, 9892-9900.
[Dailey 1994] Dailey, H.A.; Sellers, V.M.; Dailey, T.A. Mammalian ferrochelatase. Expression and characterization of normal and two human protoporphyric ferrochelatases (1994), J. Biol. Chem., 269, 390-395.
[Wang 1999] Wang, K.F.; Wu, C.K.; Sellers, V.M.; Rose, J.P.; Wang, B.C.; Dailey, H.A. Purification, crystallization and preliminary x-ray analysis of Drosophila melanogaster ferrochelatase (1999), Acta Crystallogr. Sect. D, 55, 1201-1203.
[Hansson 1994] Hansson, M.; Hederstedt, L. Purification and characterisation of a water-soluble ferrochelatase from Bacillus subtilis (1994), Eur. J. Biochem., 220, 201-208.
[Jacobs 1998] Jacobs, J.M.; Sinclair, P.R.; Sinclair, J.F.; Gorman, N.; Walton, H.S.; Wood, S.G.; Nichols, C. Formation of zinc protoporphyrin in cultured hepatocytes: effects of ferrochelatase inhibition, iron chelation or lead (1998), Toxicology, 125, 95-105.
[Straka 1991] Straka, J.G.; Hill, H.D.; Krikava, J.M.; Kools A.M.; Bloomer, J.R. Immunochemical studies of ferrochelatase protein: characterization of the normal and mutant protein in bovine and human protoporphyria (1991), Am. J. Hum. Genet., 48, 72-78.
[Sellers 1998] Sellers, V.M.; Wang, K.F.; Johnson, M.K.; Dailey, H.A. Evidence that the fourth ligand to the [2Fe-2S] cluster in animal ferrochelatase is a cysteine. Characterization of the enzyme from Drosophila melanogaster (1998), J. Biol. Chem., 273, 22311-22316.
[Nakahashi 1990] Nakahashi, Y.; Taketani, S.; Sameshima, Y.; Tokunaga, R. Characterization of ferrochelatase in kidney and erythroleukemia cells (1990), Biochim. Biophys. Acta, 1037, 321-327.
[Blom 1990] Blom, C.; Klasen, E.C.; Van Steveninck, J. Different characteristics of ferrochelatase in cultured fibroblasts of erythropoietic protoporphyria patients and normal controls (1990), Biochim. Biophys. Acta, 1039, 339-342.
[Okuda 1994] Okuda, M.; Kohno, H.; Furukawa, T.; Tokunaga, R.; Taketani, S. Overexpression in Escherichia coli, and one-step purification of the human recombinant ferrochelatase (1994), Biochim. Biophys. Acta, 1200, 123-128.
[Gora 1996] Gora, M.; Chacinska, A.; Rytka, F.; Labbe-Bois, R. Isolation and functional characterization of mutant ferrochelatases in Saccharomyces cerevisiae (1996), Biochimie, 78, 144-152.
[Frustaci 1992] Frustaci, J.M.; O'Brian, M.R. Characterization of a Bradyrhizobium japonicum ferrochelatase mutant and isolation of the hemH gene (1992), J. Bacteriol., 174, 4223-4229.
[Gora 1999] Gora, M.; Rytka, J.; Labbe-Bois, R. Activity and cellular location in Saccharomyces cerevisiae of chimeric mouse/yeast and Bacillus subtilis/yeast ferrochelatases (1999), Arch. Biochem. Biophys., 361, 231-240.
[Grzybowska 2002] Grzybowska, E.; Gora, M.; Plochocka, D.; Rytka, J. Saccharomyces cerevisiae ferrochelatase forms a homodimer (2002), Arch. Biochem. Biophys., 398, 170-178.
[Franco 2001] Franco, R.; Pereira, A.S.; Tavares, P.; Mangravita, A.; Barber, M.J.; Moura, I.; Ferreira, G.C. Substitution of murine ferrochelatase glutamate-287 with glutamine or alanine leads to porphyrin substrate-bound variants (2001), Biochem. J., 356, 217-222.
[Cornah 2002] Cornah, J.E.; Roper, J.M.; Pal Singh, D.; Smith, A.G. Measurement of ferrochelatase activity using a novel assay suggests that plastids are the major site of haem biosynthesis in both photosynthetic and non-photosynthetic cells of pea (Pisum sativum L.) (2002), Biochem. J., 362, 423-432.
[Franco 2000] Franco, R.; Ma, J.G.; Lu, Y.; Ferreira, G.C.; Shelnutt, J.A. Porphyrin interactions with wild-type and mutant mouse ferrochelatase (2000), Biochemistry, 39, 2517-2529.
[Dailey 2000] Dailey, H.A.; Dailey, T.A.; Wu, C.K.; Medlock, A.E.; Wang, K.F.; Rose, J.P.; Wang, B.C. Ferrochelatase at the millennium: structures, mechanisms and [2Fe-2S] clusters (2000), Cell. Mol. Life Sci., 57, 1909-1926.
[Schlor 2000] Schlor, S.; Herbert, M.; Rodenburg, M.; Blass, J.; Reidl, J. Characterization of ferrochelatase (hemH) mutations in Haemophilus influenzae (2000), Infect. Immun., 68, 3007-3009.
[Almiron 2001] Almiron, M.; Martinez, M.; Sanjuan, N.; Ugalde, R.A. Ferrochelatase is present in Brucella abortus and is critical for its intracellular survival and virulence (2001), Infect. Immun., 69, 6225-6230.
[Leung 2001] Leung, Y.K.; Ho, J.W. Purification and properties of ferrochelatase from Chironomidae larvae (2001), Mol. Cell. Biochem., 220, 161-167.
[Wu 2001] Wu, C.K.; Dailey, H.A.; Rose, J.P.; Burden, A.; Sellers, V.M.; Wang, B.C. The 2.0 A structure of human ferrochelatase, the terminal enzyme of heme biosynthesis (2001), Nat. Struct. Biol., 8, 156-160.
[Suzuki 2000] Suzuki, T.; Masuda, T.; Inokuchi, H.; Shimada, H.; Ohta, H.; Takamiya, K. Overexpression, enzymatic properties and tissue localization of a ferrochelatase of cucumber (2000), Plant Cell Physiol., 41, 192-199.
[Masuda 2003] Masuda, T.; Suzuki, T.; Shimada, H.; Ohta, H.; Takamiya, K. Subcellular localization of two types of ferrochelatase in cucumber (2003), Planta, 217, 602-609.
[Varadharajan 2004] Varadharajan, S.; Sagar, B.K.; Rangarajan, P.N.; Padmanaban, G. Localization of ferrochelatase in Plasmodium falciparum (2004), Biochem. J., 384, 429-436.
[Franco 2005] Franco, R.; Bai, G.; Prosinecki, V.; Abrunhosa, F.; Ferreira, G.C.; Bastos, M. Porphyrin-substrate binding to murine ferrochelatase: effect on the thermal stability of the enzyme (2005), Biochem. J., 386, 599-605.
[Najahi-Missaoui 2005] Najahi-Missaoui, W.; Dailey, H.A. Production and characterization of erythropoietic protoporphyric heterodimeric ferrochelatases (2005), Blood, 106, 1098-1104.
[Kwon 2004] Kwon, S.J.; Petri, R.; DeBoer, A.L.; Schmidt-Dannert, C. A high-throughput screen for porphyrin metal chelatases: application to the directed evolution of ferrochelatases for metalloporphyrin biosynthesis (2004), ChemBioChem, 5, 1069-1074.
[Ohgari 2005] Ohgari, Y.; Sawamoto, M.; Yamamoto, M.; Kohno, H.; Taketani, S. Ferrochelatase consisting of wild-type and mutated subunits from patients with a dominant-inherited disease, erythropoietic protoporphyria, is an active but unstable dimer (2005), Hum. Mol. Genet., 14, 327-334.
[Lange 2004] Lange, H.; Muhlenhoff, U.; Denzel, M.; Kispal, G.; Lill, R. The heme synthesis defect of mutants impaired in mitochondrial iron-sulfur protein biogenesis is caused by reversible inhibition of ferrochelatase (2004), J. Biol. Chem., 279, 29101-29108.
[Sobotka 2005] Sobotka, R.; Komenda, J.; Bumba, L.; Tichy, M. Photosystem II assembly in CP47 mutant of Synechocystis sp. PCC 6803 is dependent on the level of chlorophyll precursors regulated by ferrochelatase (2005), J. Biol. Chem., 280, 31595-31602.
[Hansson 2006] Hansson, M.D.; Lindstam, M.; Hansson, M. Crosstalk between metal ions in Bacillus subtilis ferrochelatase (2006), J. Biol. Inorg. Chem., 11, 325-333.
[van Lis 2005] van Lis, R.; Atteia, A.; Nogaj, L.A.; Beale, S.I. Subcellular localization and light-regulated expression of protoporphyrinogen IX oxidase and ferrochelatase in Chlamydomonas reinhardtii (2005), Plant Physiol., 139, 1946-1958.
[Shepherd 2006] Shepherd, M.; Dailey, T.A.; Dailey, H.A. A new class of [2Fe-2S]-cluster-containing protoporphyrin (IX) ferrochelatases (2006), Biochem. J., 397, 47-52.
[Taketani 2007] Taketani, S.; Ishigaki, M.; Mizutani, A.; Uebayashi, M.; Numata, M.; Ohgari, Y.; Kitajima, S. Heme synthase (ferrochelatase) catalyzes the removal of iron from heme and demetalation of metalloporphyrins (2007), Biochemistry, 46, 15054-15061.
[Hansson 2007] Hansson, M.D.; Karlberg, T.; Rahardja, M.A.; Al-Karadaghi, S.; Hansson, M. Amino acid residues His183 and Glu264 in Bacillus subtilis ferrochelatase direct and facilitate the insertion of metal ion into protoporphyrin IX (2007), Biochemistry, 46, 87-94.
[Sobotka 2008] Sobotka, R.; McLean, S.; Zuberova, M.; Hunter, C.N.; Tichy, M. The C-terminal extension of ferrochelatase is critical for enzyme activity and for functioning of the tetrapyrrole pathway in Synechocystis PCC 6803 (2008), J. Bacteriol., 6, 2086-2095.
[Cobbold 2006] Cobbold, C.; Roberts, A.; Badminton, M. Erythropoietic protoporphyria: a functional analysis of the leader sequence of human ferrochelatase (2006), Mol. Genet. Metab., 89, 227-232.
[Chen 2010] Chen, W.; Dailey, H.A.; Paw, B.H. Ferrochelatase forms an oligomeric complex with mitoferrin-1 and Abcb10 for erythroid heme biosynthesis (2010), Blood, 116, 628-630.
[Medlock 2009] Medlock, A.E.; Carter, M.; Dailey, T.A.; Dailey, H.A.; Lanzilotta, W.N. Product release rather than chelation determines metal specificity for ferrochelatase (2009), J. Mol. Biol., 393, 308-319.
[Miyake 2009] Miyake, M.; Ishii, M.; Kawashima, K.; Kodama, T.; Sugano, K.; Fujimoto, K.; Hirao, Y. siRNA-mediated knockdown of the heme synthesis and degradation pathways: modulation of treatment effect of 5-aminolevulinic acid-based photodynamic therapy in urothelial cancer cell lines (2009), Photochem. Photobiol., 85, 1020-1027.
[Chau 2010] Chau, T.T.; Ishigaki, M.; Kataoka, T.; Taketani, S. Porcine ferrochelatase: the relationship between iron-removal reaction and the conversion of heme to Zn-protoporphyrin (2010), Biosci. Biotechnol. Biochem., 74, 1415-1420.
[Crooks 2010] Crooks, D.; Ghosh, M.; Haller, R.; Tong, W.; Rouault, T. Posttranslational stability of the heme biosynthetic enzyme ferrochelatase is dependent on iron availability and intact iron-sulfur cluster assembly machinery (2010), Blood, 115, 860-869.
[Woodson 2011] Woodson, J.D.; Perez-Ruiz, J.M.; Chory, J. Heme synthesis by plastid ferrochelatase I regulates nuclear gene expression in plants (2011), Curr. Biol., 21, 897-903.
[Asuru 2011] Asuru, A.; Busenlehner, L. Analysis of human ferrochelatase iron binding via amide hydrogen/deuterium exchange mass spectrometry (2011), Int. J. Mass Spectrom., 302, 76-84.
[Kang 2010] Kang, K.; Lee, K.; Park, S.; Lee, S.; Kim, Y.; Back, K. Overexpression of rice ferrochelatase I and II leads to increased susceptibility to oxyfluorfen herbicide in transgenic rice (2010), J. Plant Biol., 53, 291-296.
[Idnurm 2010] Idnurm, A.; Heitman, J. Ferrochelatase is a conserved downstream target of the blue light-sensing White collar complex in fungi (2010), Microbiology, 156, 2393-2407.
[Sobotka 2011] Sobotka, R.; Tichy, M.; Wilde, A.; Hunter, C.N. Functional assignments for the carboxyl-terminal domains of the ferrochelatase from Synechocystis PCC 6803: the CAB domain plays a regulatory role, and region II is essential for catalysis (2011), Plant Physiol., 155, 1735-1747.
[Asuru 2012] Asuru, A.P.; An, M.; Busenlehner, L.S. Dissection of porphyrin-induced conformational dynamics in the heme biosynthesis enzyme ferrochelatase (2012), Biochemistry, 51, 7116-7127.
[Chau 2011] Chau, T.T.; Ishigaki, M.; Kataoka, T.; Taketani, S. Ferrochelatase catalyzes the formation of Zn-protoporphyrin of dry-cured ham via the conversion reaction from heme in meat (2011), J. Agric. Food Chem., 59, 12238-12245.
[Scharfenberg 2015] Scharfenberg, M.; Mittermayr, L.; Von Roepenack-Lahaye, E.; Schlicke, H.; Grimm, B.; Leister, D.; Kleine, T. Functional characterization of the two ferrochelatases in Arabidopsis thaliana (2015), Plant Cell Environ., 38, 280-98.
[Watanabe 2013] Watanabe, S.; Hanaoka, M.; Ohba, Y.; Ono, T.; Ohnuma, M.; Yoshikawa, H.; Taketani, S.; Tanaka, K. Mitochondrial localization of ferrochelatase in a red alga Cyanidioschyzon merolae (2013), Plant Cell Physiol., 54, 1289-1295.
[McNicholas 1997] McNicholas, P.M.; Javor, G.; Darie, S.; Gunsalus, R.P. Expression of the heme biosynthetic pathway genes hemCD, hemH, hemM, and hemA of Escherichia coli (1997), FEMS Microbiol. Lett., 146, 143-148.
[Baysse 2001] Baysse, C.; Matthijs, S.; Pattery, T.; Cornelis, P. Impact of mutations in hemA and hemH genes on pyoverdine production by Pseudomonas fluorescens ATCC17400 (2001), FEMS Microbiol. Lett., 205, 57-63.
[Qiu 2016] Qiu, D.; Xie, M.; Dai, J.; An, W.; Wei, H.; Tian, C.; Kempher, M.L.; Zhou, A.; He, Z.; Gu, B.; Zhou, J. Differential regulation of the two ferrochelatase paralogues in Shewanella loihica PV-4 in response to environmental stresses (2016), Appl. Environ. Microbiol., 82, 5077-5088 .
[Armas 2019] Armas, A.; Balparda, M.; Terenzi, A.; Busi, M.; Pagani, M.; Gomez-Casati, D. Ferrochelatase activity of plant frataxin (2019), Biochimie, 156, 118-122 .
[Nakai 2016] Nakai, Y.; Tatsumi, Y.; Miyake, M.; Anai, S.; Kuwada, M.; Onishi, S.; Chihara, Y.; Tanaka, N.; Hirao, Y.; Fujimoto, K. Expression of ferrochelatase has a strong correlation in protoporphyrin IX accumulation with photodynamic detection of bladder cancer (2016), Photodiagnosis Photodyn. Ther., 13, 225-232 .
[Hey 2016] Hey, D.; Ortega-Rodes, P.; Fan, T.; Schnurrer, F.; Brings, L.; Hedtke, B.; Grimm, B. Transgenic tobacco lines expressing sense or antisense FERROCHELATASE 1 RNA show modified ferrochelatase activity in roots and provide experimental evidence for dual localization of ferrochelatase 1 (2016), Plant Cell Physiol., 57, 2576-2585 .
[Lemke 2021] Lemke, M.D.; Fisher, K.E.; Kozlowska, M.A.; Tano, D.W.; Woodson, J.D. The core autophagy machinery is not required for chloroplast singlet oxygen-mediated cell death in the Arabidopsis thaliana plastid ferrochelatase two mutant (2021), BMC Plant Biol., 21, 342 .
[Maio 2019] Maio, N.; Kim, K.S.; Holmes-Hampton, G.; Singh, A.; Rouault, T.A. Dimeric ferrochelatase bridges ABCB7 and ABCB10 homodimers in an architecturally defined molecular complex required for heme biosynthesis (2019), Haematologica, 104, 1756-1767 .
[Fan 2019] Fan, T.; Roling, L.; Meiers, A.; Brings, L.; Ortega-Rodes, P.; Hedtke, B.; Grimm, B. Complementation studies of the Arabidopsis fc1 mutant substantiate essential functions of ferrochelatase 1 during embryogenesis and salt stress (2019), Plant Cell Environ., 42, 618-632 .
[Fisher 2021] Fisher, K.E.; Krishnamoorthy, P.; Joens, M.S.; Chory, J.; Fitzpatrick, J.A.J.; Woodson, J.D. Singlet oxygen leads to structural changes to chloroplasts during their degradation in the Arabidopsis thaliana plastid ferrochelatase two mutant (2021), Plant Cell Physiol., 2021, pcab167 .
[Abril 2022] Abril, B.; Sanchez-Torres, E.; Bou, R.; Benedito, J.; Garcia-Perez, J. Influence of pork liver drying on ferrochelatase activity for zinc protoporphyrin formation (2022), LWT-Food Sci. Technol., 171, 114128.
[Mansi 2022] Mansi, M.; Howley, R.; Chen, B. Methods to measure the inhibition of ABCG2 transporter and ferrochelatase activity to enhance aminolevulinic acid-protoporphyrin IX fluorescence-guided tumor detection and resection (2022), Methods Mol. Biol., 2394, 823-835.
[Abril 2021] Abril, B.; Sanchez-Torres, E.A.; Bou, R.; Garcia-Perez, J.V.; Benedito, J. Ultrasound intensification of ferrochelatase extraction from pork liver as a strategy to improve ZINC-protoporphyrin formation (2021), Ultrason. Sonochem., 78, 105703.